Possible Homo sapiens genes, matched automatically to the figure's text: SHE, GRB2, ARC, CDK5, FOS

Caption: Schematic diagram of some signaling pathways that could mediate long-term changes in cellular plasticity as a function of sexual experience. Our microarray analyses [] pointed to several nodes in these pathways that were altered by prior sexual experience. Neural signals affecting long-term plasticity could arise from the activation of dopamine D1 receptors, tyrosine kinase receptors (TrkR) or inositol triphosphate (IP3). (Potential signaling from ionotropic glutamate receptors is omitted here.) Activation of these receptors trips a cascade of signaling mechanisms that converge on gene transcription via CREB or MAP kinase mediated processes []. For example, G-protein coupled receptors, such as dopamine receptors, can phosphorylate CREB through cAMP formation and PKA activity [] or indirectly phosphorylate ERK through activation of the MAP kinase pathway []. Stimulation of Trk receptors, for example by neurotrophin-3 (NT-3) or BDNF (not shown), or IP3 activity will also stimulate MAP kinase pathways, though through PKC activation [,]. What are illustrated as individual pathways and have been isolated in cell systems, are actually highly integrated molecular pathways in intact neurons []. In turn, nuclear transcription factors are expressed (e.g., c-Fos and ΔFosB [,,]) that regulate molecular mediators of dendritic plasticity (e.g., cyclin-dependent kinase 5; Cdk5, or activity-regulated cytoskeleton-associated protein; Arc) [,,,]. This figure was made using Pathway Builder v.2.0 (Protein Lounge, San Diego).
Paper: Sexual Experience in Female Rodents: Cellular Mechanisms and                     Functional Consequences. Robert L. Meisel, et al. Brain Res. ;1126(1):56-65. PMC1779900, F6
Pathway figure: Some signaling pathways that could mediate long-term                         changes in cellular plasticity as a function of sexual experience
